# 5-Hydroxyferulic acid
KEGG compound C05619
Also called: 5-Hydroxyferulate

[Properties]
- Formula: C10H10O5
- Exact mass: 210.0528
- Mol weight: 210.18

[Reactions]
- S-Adenosyl-L-methionine + 5-Hydroxyferulic acid <=> S-Adenosyl-L-homocysteine + Sinapate (R02379, EC 2.1.1.68)
- 5-Hydroxyferulic acid + CoA + ATP <=> 5-Hydroxyferuloyl-CoA + AMP + Diphosphate (R06583, EC 6.2.1.12)
- Ferulate + NADPH + H+ + Oxygen <=> 5-Hydroxyferulic acid + NADP+ + H2O (R07440, EC 1.14.13.-)

[Pathways]
- Phenylpropanoid biosynthesis (map00940)
- Biosynthesis of phenylpropanoids (map01061)
- Metabolic pathways (map01100)
- Biosynthesis of secondary metabolites (map01110)

[Classification]
- Phytochemical compounds > Phenylpropanoids > Monolignols > Coniferyl alcohol derivatives

[Cross-references]
- CAS: 1782-55-4
- PubChem: 7937
- KNApSAcK: C00007336
- NIKKAJI: J821.082I
